# Undecaprenyl-diphospho-N-acetylmuramoyl-L-alanyl-D-glutamyl-meso-2,6-diaminopimeloyl-D-alanyl-D-alanine
KEGG compound C05897

Properties:
* Formula: C87H143N7O23P2
* Exact mass: 1715.9711
* Mol weight: 1717.04

Reactions:
* Undecaprenyl-diphospho-N-acetylmuramoyl-L-alanyl-D-glutamyl-meso-2,6-diaminopimeloyl-D-alanyl-D-alanine + UDP-N-acetyl-alpha-D-glucosamine <=> Undecaprenyl-diphospho-N-acetylmuramoyl-(N-acetylglucosamine)-L-alanyl-D-glutamyl-meso-2,6-diaminopimeloyl-D-alanyl-D-alanine + UDP (R05032, EC 2.4.1.227)
* UDP-N-acetylmuramoyl-L-alanyl-D-glutamyl-6-carboxy-L-lysyl-D-alanyl-D-alanine + di-trans,poly-cis-Undecaprenyl phosphate <=> UMP + Undecaprenyl-diphospho-N-acetylmuramoyl-L-alanyl-D-glutamyl-meso-2,6-diaminopimeloyl-D-alanyl-D-alanine (R05630, EC 2.7.8.13)

Pathways:
* Peptidoglycan biosynthesis (map00550)
* Metabolic pathways (map01100)

Classification:
* Lipids > PR  Prenol lipids > PR03 Polyprenols > PR0303 Bactoprenol diphosphates

Comment:
* Same as: G10556

Cross-references:
* PubChem: 8185
* ChEBI: 28214
* J-GLOBAL: J2.760.323H
